# LLGL2-PAR-6B-PRKCI complex

Organism: Homo sapiens

## Subunits
Lethal(2) giant larvae protein homolog 2 (LLGL2, UniProt Q6P1M3). Part of a complex with GPSM2/LGN, PRKCI/aPKC and PARD6B/Par-6, which may ensure the correct organization and orientation of bipolar spindles for normal cell division. This complex plays roles in the initial phase of the establishment of epithelial cell polarity
Partitioning defective 6 homolog beta (PARD6B, UniProt Q9BYG5). Adapter protein involved in asymmetrical cell division and cell polarization processes. Probably involved in formation of epithelial tight junctions. Association with PARD3 may prevent the interaction of PARD3 with F11R/JAM1, thereby preventing tight junction assembly. The PARD6-PARD3 complex links GTP-bound Rho small GTPases to atypical protein kinase C proteins
Protein kinase C iota type (PRKCI, UniProt P41743), EC 2.7.11.13. Calcium-independent, phospholipid-dependent, serine- and threonine-specific kinase. May play a role in the secretory response to nutrients. Involved in cell polarization processes and the formation of epithelial tight junctions. Implicated in the activation of several signaling pathways including Ras, c-Src and NF-kappa-B pathways. Functions in both pro- and anti-apoptotic pathways. Functions in the RAC1/ERK signaling required for transformed growth. Plays a role in microtubule dynamics through interaction with RAB2A and GAPDH and recruitment to vesicular tubular clusters (VTCs)